A compound

Properties:
Formula: C14H12O3
Exact mass: 228.0786
Mol weight: 228.24

Classification:
Phytochemical compounds > Phenylpropanoids > Coumarins > Furanocoumarins

Name of this compound: Trioxsalen
KEGG compound C09314
Also called: Trioxysalen; 4,8,5'-Trimethylpsoralen

Comment:
Same as: D01034

Cross-references:
CAS: 3902-71-4
PubChem: 11505
KNApSAcK: C00002502
NIKKAJI: J3.411H
